Tyrosine metabolism in Cereibacter sphaeroides
Subsystem of Imam2013 - Metabolic network in Rhodobacter sphaeroides (iRsp1140) (BioModels MODEL1304240000), a genome-scale metabolic model of Cereibacter sphaeroides. It holds 3 reactions and 2 genes.

reaction | equation | compartment | EC | gene rule | PMID
RXN1709: 4-hydroxyphenylpyruvate:oxygen oxidoreductase (decarboxylating) | 2 3-(4-Hydroxyphenyl)pyruvate + Oxygen -> 2 4-Hydroxyphenylacetate + 2 CO2 | cytosol | - | ? | -
RXN1711: 4-Hydroxyphenylacetaldehyde:NAD+ oxidoreductase | 4-Hydroxyphenylacetaldehyde + NAD + H2O <-> 4-Hydroxyphenylacetate + NADH + 2 H | cytosol | - | RSP_1507 | -
RXN1710: Tyramine:oxygen oxidoreductase(deaminating)(flavin-containing) | Tyramine + H2O + Oxygen -> 4-Hydroxyphenylacetaldehyde + NH3 + H2O2 | cytosol | - | ? | -